Reaction: diphosphate + AMP + Marinoloyl-CoA = ATP + CoA + Marinolic acid
Not balanced or not checked.
Compounds:
- diphosphate (MNXM11; chebi:33019), HO7P2, charge -3, SMILES [H]OP(=O)([O-])OP(=O)([O-])[O-]
- AMP (MNXM728294; chebi:456215), C10H12N5O7P, charge -2, SMILES NC1=NC=NC2=C1N=CN2[C@@H]1O[C@H](COP(=O)([O-])[O-])[C@@H](O)[C@H]1O
- Marinoloyl-CoA (MNXM743713; keggC:C22212), C46H75N7O23P3S*, charge 0, SMILES [*]C(/C(C)=C/C(=O)OCCCCCCCC(=O)SCCNC(=O)CCNC(=O)[C@H](O)C(C)(C)COP(=O)(O)OP(=O)(O)OC[C@H]1O[C@@H](N2C=NC3=C2N=CN=C3N)[C@H](O)[C@@H]1OP(=O)(O)O)[C@@H]1OC[C@H](C/C=C/[C@@H](C)[C@H](C)O)[C@@H](O)[C@H]1O
- ATP (MNXM3; chebi:30616), C10H12N5O13P3, charge -4, SMILES NC1=NC=NC2=C1N=CN2[C@@H]1O[C@H](COP(=O)([O-])OP(=O)([O-])OP(=O)([O-])[O-])[C@@H](O)[C@H]1O
- CoA (MNXM727276; chebi:57287), C21H32N7O16P3S, charge -4, SMILES CC(C)(COP(=O)([O-])OP(=O)([O-])OC[C@H]1O[C@@H](N2C=NC3=C2N=CN=C3N)[C@H](O)[C@@H]1OP(=O)([O-])[O-])[C@@H](O)C(=O)NCCC(=O)NCCS
- Marinolic acid (MNXM743712; keggC:C22211), C25H41O8*, charge 0, SMILES [*]C(/C(C)=C/C(=O)OCCCCCCCC(=O)O)[C@@H]1OC[C@H](C/C=C/[C@@H](C)[C@H](C)O)[C@@H](O)[C@H]1O

The same reaction in each source database:
- MetaCyc: ATP + coenzyme A + a marinolic acid => a marinoloyl-CoA + AMP + diphosphate

Names: marinolic acid--CoA ligase
EC numbers: 6.2.1.60 (marinolic acid--CoA ligase)
Source identifiers: MetaCyc RXN-19844
MetaNetX MNXR164475
